RASSF10 (Homo sapiens): relations recorded in Comparative Toxicogenomics Database
Gene-to-gene relations here were derived automatically, often by joining two papers through a shared chemical. They need not mean that one gene acts on the other.

RASSF10 has its expression controlled by NOG [PMID 27188386]; TGFB1 [PMID 30165855].
RASSF10 is affected by 17beta-estradiol [PMID 30165855]; Delta(9)-tetrahydrocannabinol [PMID 29691375]; N(alpha)-methyl-L-tryptophan [PMID 31054353]; S-(1,2-dichlorovinyl)-L-cysteine [PMID 35811015]; aldehyde [PMID 25014914]; aristolochic acid A [PMID 33212167]; avobenzone [PMID 31016361]; benzo[a]pyrene [PMID 27901495]; butanal [PMID 26079696]; cisplatin [PMID 27392435]; dorsomorphin [PMID 27188386]; formaldehyde [PMID 27664576]; iron dichloride [PMID 35984750]; lipopolysaccharide [PMID 35811015]; methylisothiazolinone [PMID 31629900]; methylmercury chloride [PMID 28001369]; niclosamide [PMID 36318118]; panobinostat [PMID 26272509, 27188386]; pentanal [PMID 26079696]; phenylmercury acetate [PMID 26272509, 27188386]; propanal [PMID 26079696]; sodium arsenite [PMID 28595984, 34032870]; trichostatin A [PMID 26272509, 27188386]; valproic acid [PMID 23179753, 24383497, 26272509, 27188386, 28001369]; vorinostat [PMID 26272509, 27188386].